Equation: dCMP + ATP = dCDP + ADP
Left side:
- dCMP [2'-deoxycytosine 5'-monophosphate(2−)]: CHEBI:57566; formula C9H12N3O7P, charge -2; SMILES Nc1ccn([C@H]2C[C@H](O)[C@@H](COP(=O)([O-])[O-])O2)c(=O)n1
- ATP [ATP(4−)]: CHEBI:30616; formula C10H12N5O13P3, charge -4; SMILES Nc1ncnc2c1ncn2[C@@H]1O[C@H](COP(=O)([O-])OP(=O)([O-])OP(=O)([O-])[O-])[C@@H](O)[C@H]1O
Right side:
- dCDP [dCDP(3−)]: CHEBI:58593; formula C9H12N3O10P2, charge -3; SMILES Nc1ccn([C@H]2C[C@H](O)[C@@H](COP(=O)([O-])OP(=O)([O-])[O-])O2)c(=O)n1
- ADP [ADP(3−)]: CHEBI:456216; formula C10H12N5O10P2, charge -3; SMILES Nc1ncnc2c1ncn2[C@@H]1O[C@H](COP(=O)([O-])OP(=O)([O-])[O-])[C@@H](O)[C@H]1O
Reaction SMILES (left to right): NC1=NC(=O)N([C@H]2C[C@H](O)[C@@H](COP(=O)([O-])[O-])O2)C=C1.NC1=NC=NC2=C1N=CN2[C@@H]1O[C@H](COP(=O)([O-])OP(=O)([O-])OP(=O)([O-])[O-])[C@@H](O)[C@H]1O>>[H][C@]1(COP(=O)([O-])OP(=O)([O-])[O-])O[C@@]([H])(N2C=CC(N)=NC2=O)C[C@@H]1O.NC1=NC=NC2=C1N=CN2[C@@H]1O[C@H](COP(=O)([O-])OP(=O)([O-])[O-])[C@@H](O)[C@H]1O
Status: approved, chemically balanced.
Specific form of: a 2'-deoxyribonucleoside 5'-phosphate + ATP = a 2'-deoxyribonucleoside 5'-diphosphate + ADP (RHEA:11216)

- Mycobacterium avium (strain 104): cmk (A0QH60; by sequence model)
- Mycobacterium bovis (strain ATCC BAA-935 / AF2122/97): cmk (P63804; by sequence model)
- Mycobacterium bovis (strain BCG / Pasteur 1173P2): cmk (A1KJC9; by sequence model)
- Mycobacterium bovis (strain BCG / Tokyo 172 / ATCC 35737 / TMC 1019): cmk (C1ANY5; by sequence model)
- Mycobacterium leprae (strain Br4923): cmk (B8ZRI2; by sequence model)
- Mycobacterium leprae (strain TN): cmk (Q49885; by sequence model)
- Mycobacterium tuberculosis (strain ATCC 25177 / H37Ra): cmk (A5U371; by sequence model)
- Mycobacterium tuberculosis (strain CDC 1551 / Oshkosh): cmk (P9WPA8; by sequence model)
- Mycolicibacterium paratuberculosis (strain ATCC BAA-968 / K-10) (Mycobacterium paratuberculosis): cmk (Q740D7; by sequence model)
- Mycoplasma capricolum subsp. capricolum (strain California kid / ATCC 27343 / NCTC 10154): cmk (Q2SRR6; by sequence model)
- Mycoplasma mycoides subsp. mycoides SC (strain CCUG 32753 / NCTC 10114 / PG1): cmk (Q6MTJ7; by sequence model)
- Mycoplasmoides gallisepticum (strain R(low / passage 15 / clone 2)) (Mycoplasma gallisepticum): cmk (Q7NBV1; by sequence model)
- Mycoplasmoides genitalium (strain ATCC 33530 / DSM 19775 / NCTC 10195 / G37) (Mycoplasma genitalium): cmk (P47572; by sequence model)
- Mycoplasmoides pneumoniae (strain ATCC 29342 / M129 / Subtype 1) (Mycoplasma pneumoniae): cmk (P75308; by sequence model)
- Mycoplasmopsis agalactiae (strain NCTC 10123 / CIP 59.7 / PG2) (Mycoplasma agalactiae): cmk (A5IZG6; by sequence model)
- Mycoplasmopsis pulmonis (strain UAB CTIP) (Mycoplasma pulmonis): cmk (Q98RC0; by sequence model)
- Mycoplasmopsis synoviae (strain 53) (Mycoplasma synoviae): cmk (Q4A6Q8; by sequence model)
- Natronomonas pharaonis (strain ATCC 35678 / DSM 2160 / CIP 103997 / JCM 8858 / NBRC 14720 / NCIMB 2260 / Gabara) (Halobacterium pharaonis): cmk (Q3IMV8; by sequence model)
- Neisseria gonorrhoeae (strain ATCC 700825 / FA 1090): cmk (Q5F904; by sequence model)
- Neisseria meningitidis serogroup A / serotype 4A (strain DSM 15465 / Z2491): cmk (P57064; by sequence model)
- Neisseria meningitidis serogroup B (strain ATCC BAA-335 / MC58): cmk (P57065; by sequence model)
- Neisseria meningitidis serogroup C / serotype 2a (strain ATCC 700532 / DSM 15464 / FAM18): cmk (A1KUC8; by sequence model)
- Nitratidesulfovibrio vulgaris (strain ATCC 29579 / DSM 644 / CCUG 34227 / NCIMB 8303 / VKM B-1760 / Hildenborough) (Desulfovibrio vulgaris): cmk (Q72DA1; by sequence model)
- Nitratidesulfovibrio vulgaris (strain DP4) (Desulfovibrio vulgaris): cmk (A1VEW5; by sequence model)
- Nitrobacter hamburgensis (strain DSM 10229 / NCIMB 13809 / X14): cmk (Q1QRT2; by sequence model)
- Nitrobacter winogradskyi (strain ATCC 25391 / DSM 10237 / CIP 104748 / NCIMB 11846 / Nb-255): cmk (Q3SW65; by sequence model)
- Nitrosococcus oceani (strain ATCC 19707 / BCRC 17464 / JCM 30415 / NCIMB 11848 / C-107): cmk (Q3JEN4; by sequence model)
- Nitrosomonas europaea (strain ATCC 19718 / CIP 103999 / KCTC 2705 / NBRC 14298): cmk (Q82TD5; by sequence model)
- Nitrosomonas eutropha (strain DSM 101675 / C91 / Nm57): cmk (Q0AIZ4; by sequence model)
- Nocardia farcinica (strain IFM 10152): cmk (Q5YY83; by sequence model)
- Nostoc sp. (strain PCC 7120 / SAG 25.82 / UTEX 2576): panC/cmk (Q8YSZ3; by sequence model)
- Oceanobacillus iheyensis (strain DSM 14371 / CIP 107618 / JCM 11309 / KCTC 3954 / HTE831): cmk (Q8CXF5; by sequence model)
- Oleidesulfovibrio alaskensis (strain ATCC BAA-1058 / DSM 17464 / G20) (Desulfovibrio alaskensis): cmk (Q311Z5; by sequence model)
- Onion yellows phytoplasma (strain OY-M): cmk (Q6YQY4; by sequence model)
- Oryza sativa subsp. japonica (Rice): Os06g0109600 (Q5VRN0; by sequence model); Os02g0778400 (Q6K7H2; by sequence model); URA6 (Q7XI40; by sequence model); Os04g0105500 (Q7XMI0; by sequence model)
- Parabacteroides distasonis (strain ATCC 8503 / DSM 20701 / CIP 104284 / JCM 5825 / NCTC 11152): cmk (A6LIB2; by sequence model)
- Paraburkholderia phymatum (strain DSM 17167 / CIP 108236 / LMG 21445 / STM815) (Burkholderia phymatum): cmk (B2JF05; by sequence model)
- Paraburkholderia phytofirmans (strain DSM 17436 / LMG 22146 / PsJN) (Burkholderia phytofirmans): cmk (B2T629; by sequence model)
- Paraburkholderia xenovorans (strain LB400): cmk (Q13VC3; by sequence model)
- Paramagnetospirillum magneticum (strain ATCC 700264 / AMB-1) (Magnetospirillum magneticum): cmk (Q2VZA9; by sequence model)
- Parasynechococcus marenigrum (strain WH8102): panC/cmk (Q7U4P0; by sequence model)
- Pasteurella multocida (strain Pm70): cmk (P57875; by sequence model)
- Pectobacterium atrosepticum (strain SCRI 1043 / ATCC BAA-672) (Erwinia carotovora subsp. atroseptica): cmk (Q6D402; by sequence model)
- Pectobacterium carotovorum subsp. carotovorum (strain PC1): cmk (C6DF66; by sequence model)
- Pediococcus pentosaceus (strain ATCC 25745 / CCUG 21536 / LMG 10740 / 183-1w): cmk (Q03F87; by sequence model)
- Pelodictyon phaeoclathratiforme (strain DSM 5477 / BU-1): cmk (B4SCU3; by sequence model)
- Pelotomaculum thermopropionicum (strain DSM 13744 / JCM 10971 / SI): cmk (A5D1V4; by sequence model)
- Phocaeicola vulgatus (strain ATCC 8482 / DSM 1447 / JCM 5826 / CCUG 4940 / NBRC 14291 / NCTC 11154) (Bacteroides vulgatus): cmk (A6L1P6; by sequence model)
- Photobacterium profundum (strain SS9): cmk (Q6LPE2; by sequence model)
- Photorhabdus laumondii subsp. laumondii (strain DSM 15139 / CIP 105565 / TT01) (Photorhabdus luminescens subsp. laumondii): cmk (Q7N6D4; by sequence model)
- Phytoplasma australiense: cmk (B1VAZ2; by sequence model)
- Phytoplasma mali (strain AT): cmk (B3R0E5; by sequence model)
- Polynucleobacter asymbioticus (strain DSM 18221 / CIP 109841 / QLW-P1DMWA-1) (Polynucleobacter necessarius subsp. asymbioticus): cmk (A4SW55; by sequence model)
- Polynucleobacter necessarius subsp. necessarius (strain STIR1): cmk (B1XVQ2; by sequence model)
- Pongo abelii (Sumatran orangutan) (Pongo pygmaeus abelii): AK4 (Q5R421; by similarity)
- Porphyromonas gingivalis (strain ATCC 33277 / DSM 20709 / CIP 103683 / JCM 12257 / NCTC 11834 / 2561): cmk (B2RIH0; by sequence model)
- Porphyromonas gingivalis (strain ATCC BAA-308 / W83): cmk (Q7MWK7; by sequence model)
- Prochlorococcus marinus (strain AS9601): panC/cmk (A2BTH1; by sequence model)
- Prochlorococcus marinus (strain MIT 9215): panC/cmk (A8G795; by sequence model)
- Prochlorococcus marinus (strain MIT 9301): panC/cmk (A3PF80; by sequence model)
- Prochlorococcus marinus (strain MIT 9303): panC/cmk (A2CBX2; by sequence model)
- Prochlorococcus marinus (strain MIT 9312): panC/cmk (Q318F2; by sequence model)
- Prochlorococcus marinus (strain MIT 9313): panC/cmk (Q7V583; by sequence model)
- Prochlorococcus marinus (strain NATL1A): panC/cmk (A2C536; by sequence model)
- Prochlorococcus marinus (strain NATL2A): panC/cmk (Q46IM3; by sequence model)
- Prochlorococcus marinus (strain SARG / CCMP1375 / SS120): panC/cmk (Q7V9S8; by sequence model)
- Prochlorococcus marinus subsp. pastoris (strain CCMP1986 / NIES-2087 / MED4): panC/cmk (Q7UZR6; by sequence model)
- Proteus mirabilis (strain HI4320): cmk (B4ET26; by sequence model)
- Protochlamydia amoebophila (strain UWE25): cmk (Q6MEF6; by sequence model)
- Prunus armeniaca (Apricot) (Armeniaca vulgaris): (O24464; by sequence model)
- Pseudomonas aeruginosa (strain ATCC 15692 / DSM 22644 / CIP 104116 / JCM 14847 / LMG 12228 / 1C / PRS 101 / PAO1): cmk (Q9HZ70; by sequence model)
- Pseudomonas aeruginosa (strain LESB58): cmk (B7VAL6; by sequence model)
- Pseudomonas aeruginosa (strain UCBPP-PA14): cmk (Q02PW9; by sequence model)
- Pseudomonas entomophila (strain DSM 28517 / CCUG 61470 / CECT 7985 / L48): cmk (Q1ID99; by sequence model)
- Pseudomonas fluorescens (strain ATCC BAA-477 / NRRL B-23932 / Pf-5): cmk (Q4K8N2; by sequence model)
- Pseudomonas fluorescens (strain Pf0-1): cmk (Q3K8U4; by sequence model)
- Pseudomonas fluorescens (strain SBW25): cmk (C3K6J9; by sequence model)
- Pseudomonas paraeruginosa (strain DSM 24068 / PA7) (Pseudomonas aeruginosa (strain PA7)): cmk (A6V2R2; by sequence model)
- Pseudomonas putida (strain ATCC 47054 / DSM 6125 / CFBP 8728 / NCIMB 11950 / KT2440): cmk (Q88M04; by sequence model)
- Pseudomonas putida (strain GB-1): cmk (B0KTY0; by sequence model)
- Pseudomonas putida (strain W619): cmk (B1J5H0; by sequence model)
- Pseudomonas savastanoi pv. phaseolicola (strain 1448A / Race 6) (Pseudomonas syringae pv. phaseolicola (strain 1448A / Race 6)): cmk (Q48FN1; by sequence model)
- Pseudomonas syringae pv. syringae (strain B728a): cmk (Q4ZQ97; by sequence model)
- Pseudomonas syringae pv. tomato (strain ATCC BAA-871 / DC3000): cmk (Q885T2; by sequence model)
- Pseudothermotoga lettingae (strain ATCC BAA-301 / DSM 14385 / NBRC 107922 / TMO) (Thermotoga lettingae): cmk (A8F7R9; by sequence model)
- Pyrobaculum aerophilum (strain ATCC 51768 / DSM 7523 / JCM 9630 / CIP 104966 / NBRC 100827 / IM2): cmk (Q8ZTJ1; by sequence model)
- Pyrobaculum arsenaticum (strain DSM 13514 / JCM 11321 / PZ6): cmk (A4WKL0; by sequence model)
- Pyrobaculum calidifontis (strain DSM 21063 / JCM 11548 / VA1): cmk (A3MV67; by sequence model)
- Pyrobaculum islandicum (strain DSM 4184 / JCM 9189 / GEO3): cmk (A1RRJ5; by sequence model)
- Pyrobaculum neutrophilum (strain DSM 2338 / JCM 9278 / NBRC 100436 / V24Sta) (Thermoproteus neutrophilus): cmk (B1YAJ8; by sequence model)
- Pyrococcus abyssi (strain GE5 / Orsay): cmk (Q9UZJ6)
- Pyrococcus furiosus (strain ATCC 43587 / DSM 3638 / JCM 8422 / Vc1): cmk (Q8U2L4; by sequence model)
- Pyrococcus horikoshii (strain ATCC 700860 / DSM 12428 / JCM 9974 / NBRC 100139 / OT-3): cmk (O58988)
- Ralstonia nicotianae (strain ATCC BAA-1114 / GMI1000) (Ralstonia solanacearum): cmk (Q8Y0Y5; by sequence model)
- Ralstonia pickettii (strain 12J): cmk (B2U887; by sequence model)
- Rattus norvegicus (Rat): Cmpk1 (Q4KM73; by sequence model); Ak4 (Q9WUS0; by similarity)
- Rhizobium meliloti (strain 1021) (Ensifer meliloti) (Sinorhizobium meliloti): cmk (Q92SV4; by sequence model)
- Rhodococcus jostii (strain RHA1): cmk (Q0SI81; by sequence model)
- Rhodococcus opacus (strain B4): cmk (C1ASX3; by sequence model)
- Rhodopirellula baltica (strain DSM 10527 / NCIMB 13988 / SH1): cmk (Q7UEW6; by sequence model)
- Rhodopseudomonas palustris (strain ATCC BAA-98 / CGA009): cmk (Q6NDP2; by sequence model)
- Rhodopseudomonas palustris (strain BisA53): cmk (Q07UH9; by sequence model)
- Rhodopseudomonas palustris (strain BisB18): cmk (Q21CB3; by sequence model)
- Rhodopseudomonas palustris (strain BisB5): cmk (Q13EQ8; by sequence model)
- Rhodopseudomonas palustris (strain HaA2): cmk (Q2J2F8; by sequence model)
- Rhodopseudomonas palustris (strain TIE-1): cmk (B3Q5Z9; by sequence model)
- Rhodospirillum rubrum (strain ATCC 11170 / ATH 1.1.1 / DSM 467 / LMG 4362 / NCIMB 8255 / S1): cmk (Q2RXP6; by sequence model)
- Rickettsia africae (strain ESF-5): cmk (C3PNP6; by sequence model)
- Rickettsia akari (strain Hartford): cmk (A8GNZ6; by sequence model)
- Rickettsia bellii (strain OSU 85-389): cmk (A8GX62; by sequence model)
- Rickettsia bellii (strain RML369-C): cmk (Q1RJH0; by sequence model)
- Rickettsia canadensis (strain McKiel): cmk (A8EYM7; by sequence model)
- Rickettsia conorii (strain ATCC VR-613 / Malish 7): cmk (Q92HM3; by sequence model)
- Rickettsia felis (strain ATCC VR-1525 / URRWXCal2) (Rickettsia azadi): cmk (Q4ULF2; by sequence model)
- Rickettsia peacockii (strain Rustic): cmk (C4K1D2; by sequence model)
- Rickettsia prowazekii (strain Madrid E): cmk (Q9ZD27; by sequence model)
- Rickettsia rickettsii (strain Iowa): cmk (B0BXZ0; by sequence model)
- Rickettsia rickettsii (strain Sheila Smith): cmk (A8GSH6; by sequence model)
- Rickettsia typhi (strain ATCC VR-144 / Wilmington): cmk (Q68WL3; by sequence model)
- Roseiflexus castenholzii (strain DSM 13941 / HLO8): cmk (A7NHN1; by sequence model)
- Saccharolobus islandicus (strain L.S.2.15 / Lassen #1) (Sulfolobus islandicus): cmk (C3MQ86; by sequence model)
- Saccharolobus islandicus (strain M.14.25 / Kamchatka #1) (Sulfolobus islandicus): cmk (C3MVX8; by sequence model)
- Saccharolobus islandicus (strain M.16.27) (Sulfolobus islandicus): cmk (C3N5V4; by sequence model)
- Saccharolobus islandicus (strain M.16.4 / Kamchatka #3) (Sulfolobus islandicus): cmk (C4KHI3; by sequence model)
- Saccharolobus islandicus (strain Y.G.57.14 / Yellowstone #1) (Sulfolobus islandicus): cmk (C3NEH0; by sequence model)
- Saccharolobus islandicus (strain Y.N.15.51 / Yellowstone #2) (Sulfolobus islandicus): cmk (C3NH82; by sequence model)
- Saccharolobus solfataricus (strain ATCC 35092 / DSM 1617 / JCM 11322 / P2) (Sulfolobus solfataricus): cmk (Q9UX81)
- Saccharophagus degradans (strain 2-40 / ATCC 43961 / DSM 17024): cmk (Q21IS9; by sequence model)
- Salinibacter ruber (strain DSM 13855 / M31): cmk (Q2S1M6; by sequence model)
- Salmonella agona (strain SL483): cmk (B5F163; by sequence model)
- Salmonella arizonae (strain ATCC BAA-731 / CDC346-86 / RSK2980): cmk (A9MHX2; by sequence model)
- Salmonella choleraesuis (strain SC-B67): cmk (Q57R21; by sequence model)
- Salmonella dublin (strain CT_02021853): cmk (B5FQ53; by sequence model)
- Salmonella enteritidis PT4 (strain P125109): cmk (B5QZB4; by sequence model)
- Salmonella gallinarum (strain 287/91 / NCTC 13346): cmk (B5R8J7; by sequence model)
- Salmonella heidelberg (strain SL476): cmk (B4TD40; by sequence model)
- Salmonella newport (strain SL254): cmk (B4T144; by sequence model)
- Salmonella paratyphi A (strain AKU_12601): cmk (B5BBP7; by sequence model)
- Salmonella paratyphi A (strain ATCC 9150 / SARB42): cmk (Q5PGG7; by sequence model)
- Salmonella paratyphi B (strain ATCC BAA-1250 / SPB7): cmk (A9N7V4; by sequence model)
- Salmonella paratyphi C (strain RKS4594): cmk (C0PXU6; by sequence model)
- Salmonella schwarzengrund (strain CVM19633): cmk (B4TRU1; by sequence model)
- Salmonella typhi: cmk (Q8Z803; by sequence model)
- Salmonella typhimurium (strain LT2 / SGSC1412 / ATCC 700720): cmk (Q8ZQC4; by sequence model)
- Serratia proteamaculans (strain 568): cmk (A8GCH2; by sequence model)
- Shewanella amazonensis (strain ATCC BAA-1098 / SB2B): cmk (A1S6D4; by sequence model)
- Shewanella baltica (strain OS155 / ATCC BAA-1091): cmk (A3D4A7; by sequence model)
- Shewanella baltica (strain OS185): cmk (A6WNM9; by sequence model)
- Shewanella baltica (strain OS195): cmk (A9L2X6; by sequence model)
- Shewanella baltica (strain OS223): cmk (B8EA96; by sequence model)
- Shewanella denitrificans (strain OS217 / ATCC BAA-1090 / DSM 15013): cmk (Q12NE0; by sequence model)
- Shewanella frigidimarina (strain NCIMB 400): cmk (Q081U5; by sequence model)
- Shewanella halifaxensis (strain HAW-EB4): cmk (B0TT44; by sequence model)
- Shewanella loihica (strain ATCC BAA-1088 / PV-4): cmk (A3QEC1; by sequence model)
- Shewanella oneidensis (strain ATCC 700550 / JCM 31522 / CIP 106686 / LMG 19005 / NCIMB 14063 / MR-1): cmk (Q8EEH9; by sequence model)
- Shewanella pealeana (strain ATCC 700345 / ANG-SQ1): cmk (A8H4A5; by sequence model)
- Shewanella piezotolerans (strain WP3 / JCM 13877): cmk (B8CMH3; by sequence model)
- Shewanella putrefaciens (strain CN-32 / ATCC BAA-453): cmk (A4Y731; by sequence model)
- Shewanella sediminis (strain HAW-EB3): cmk (A8FVN5; by sequence model)
- Shewanella sp. (strain ANA-3): cmk (A0KWN8; by sequence model)
- Shewanella sp. (strain MR-4): cmk (Q0HIX0; by sequence model)
- Shewanella sp. (strain MR-7): cmk (Q0HV12; by sequence model)
- Shewanella sp. (strain W3-18-1): cmk (A1RJF9; by sequence model)
- Shewanella woodyi (strain ATCC 51908 / MS32): cmk (B1KF48; by sequence model)
- Shigella boydii serotype 18 (strain CDC 3083-94 / BS512): cmk (B2TUH1; by sequence model)
- Shigella boydii serotype 4 (strain Sb227): cmk (Q31YU0; by sequence model)
- Shigella dysenteriae serotype 1 (strain Sd197): cmk (Q32E30; by sequence model)
- Shigella flexneri: cmk (Q83LP1; by sequence model)
- Shigella flexneri serotype 5b (strain 8401): cmk (Q0SX05; by sequence model)
- Shigella sonnei (strain Ss046): cmk (Q3Z3L1; by sequence model)
- Shouchella clausii (strain KSM-K16) (Alkalihalobacillus clausii): cmk (Q5WGU8; by sequence model)
- Sinorhizobium medicae (strain WSM419) (Ensifer medicae): cmk (A6UF45; by sequence model)
- Sodalis glossinidius (strain morsitans): cmk (Q2NUA8; by sequence model)
- Solibacter usitatus (strain Ellin6076): cmk (Q02CZ9; by sequence model)
- Staphylococcus aureus (strain COL): cmk (Q5HFU6; by sequence model)
- Staphylococcus aureus (strain JH1): cmk (A6U1U6; by sequence model)
- Staphylococcus aureus (strain JH9): cmk (A5IT05; by sequence model)
- Staphylococcus aureus (strain MRSA252): cmk (Q6GGT4; by sequence model)
- Staphylococcus aureus (strain MSSA476): cmk (Q6G986; by sequence model)
- Staphylococcus aureus (strain MW2): cmk (P63807; by sequence model)
- Staphylococcus aureus (strain Mu3 / ATCC 700698): cmk (A7X2I6; by sequence model)
- Staphylococcus aureus (strain Mu50 / ATCC 700699): cmk (P63805; by sequence model)
- Staphylococcus aureus (strain N315): cmk (P63806; by sequence model)
- Staphylococcus aureus (strain Newman): cmk (A6QH26; by sequence model)
- Staphylococcus aureus (strain USA300 / TCH1516): cmk (A8Z457; by sequence model)
- Staphylococcus aureus (strain bovine RF122 / ET3-1): cmk (Q2YY79; by sequence model)
- Staphylococcus carnosus (strain TM300): cmk (B9DNU7; by sequence model)
- Staphylococcus epidermidis (strain ATCC 12228 / FDA PCI 1200): cmk (Q8CSH5; by sequence model)
- Staphylococcus epidermidis (strain ATCC 35984 / DSM 28319 / BCRC 17069 / CCUG 31568 / BM 3577 / RP62A): cmk (Q5HP68; by sequence model)
- Staphylococcus haemolyticus (strain JCSC1435): cmk (Q4L6I2; by sequence model)
- Staphylococcus saprophyticus subsp. saprophyticus (strain ATCC 15305 / DSM 20229 / NCIMB 8711 / NCTC 7292 / S-41): cmk (Q49XT1; by sequence model)
- Staphylothermus marinus (strain ATCC 43588 / DSM 3639 / JCM 9404 / F1): cmk (A3DND3; by sequence model)
- Stenotrophomonas maltophilia (strain K279a): cmk (B2FNP4; by sequence model)
- Stenotrophomonas maltophilia (strain R551-3): cmk (B4SSV1; by sequence model)
- Streptococcus agalactiae serotype III (strain NEM316): cmk (Q8E4E6; by sequence model)
- Streptococcus agalactiae serotype Ia (strain ATCC 27591 / A909 / CDC SS700): cmk (Q3K0C7; by sequence model)
- Streptococcus agalactiae serotype V (strain ATCC BAA-611 / 2603 V/R): cmk (Q8DYT8; by sequence model)
- Streptococcus equi subsp. equi (strain 4047): cmk (C0M8S8; by sequence model)
- Streptococcus equi subsp. zooepidemicus (strain MGCS10565): cmk (B4U2J8; by sequence model)
- Streptococcus gordonii (strain Challis / ATCC 35105 / BCRC 15272 / CH1 / DL1 / V288): cmk (A8AX10; by sequence model)
- Streptococcus mutans serotype c (strain ATCC 700610 / UA159): cmk (Q8DV23; by sequence model)
- Streptococcus pneumoniae (strain 70585): cmk (C1C8J2; by sequence model)
- Streptococcus pneumoniae (strain ATCC 700669 / Spain 23F-1): cmk (B8ZM16; by sequence model)
- Streptococcus pneumoniae (strain ATCC BAA-255 / R6): cmk (Q8DNY9; by sequence model)
- Streptococcus pneumoniae (strain CGSP14): cmk (B2IRB6; by sequence model)
- Streptococcus pneumoniae (strain Hungary19A-6): cmk (B1ID16; by sequence model)
- Streptococcus pneumoniae (strain JJA): cmk (C1CFI5; by sequence model)
- Streptococcus pneumoniae (strain P1031): cmk (C1CLU8; by sequence model)
- Streptococcus pneumoniae (strain Taiwan19F-14): cmk (C1CSM2; by sequence model)
- Streptococcus pneumoniae serotype 19F (strain G54): cmk (B5E6P3; by sequence model)
- Streptococcus pneumoniae serotype 2 (strain D39 / NCTC 7466): cmk (Q04JF3; by sequence model)
- Streptococcus pneumoniae serotype 4 (strain ATCC BAA-334 / TIGR4): cmk (Q97PK6; by sequence model)
- Streptococcus pyogenes serotype M1: cmk (Q9A0F0; by sequence model)
- Streptococcus pyogenes serotype M12 (strain MGAS2096): cmk (Q1JCH3; by sequence model)
- Streptococcus pyogenes serotype M12 (strain MGAS9429): cmk (Q1JMF1; by sequence model)
- Streptococcus pyogenes serotype M18 (strain MGAS8232): cmk (Q8P1H8; by sequence model)
- Streptococcus pyogenes serotype M2 (strain MGAS10270): cmk (Q1JHJ8; by sequence model)
- Streptococcus pyogenes serotype M28 (strain MGAS6180): cmk (Q48U95; by sequence model)
- Streptococcus pyogenes serotype M3 (strain ATCC BAA-595 / MGAS315): cmk (P0DA38; by sequence model)
- Streptococcus pyogenes serotype M3 (strain SSI-1): cmk (P0DA39; by sequence model)
- Streptococcus pyogenes serotype M4 (strain MGAS10750): cmk (Q1J7B9; by sequence model)
- Streptococcus pyogenes serotype M49 (strain NZ131): cmk (B5XKT7; by sequence model)
- Streptococcus pyogenes serotype M5 (strain Manfredo): cmk (A2RF85; by sequence model)
- Streptococcus pyogenes serotype M6 (strain ATCC BAA-946 / MGAS10394): cmk (Q5XCU3; by sequence model)
- Streptococcus sanguinis (strain SK36): cmk (A3CNZ0; by sequence model)
- Streptococcus suis (strain 05ZYH33): cmk (A4VVU8; by sequence model)
- Streptococcus suis (strain 98HAH33): cmk (A4W254; by sequence model)
- Streptococcus thermophilus (strain ATCC BAA-250 / LMG 18311): cmk (Q5M469; by sequence model)
- Streptococcus thermophilus (strain ATCC BAA-491 / LMD-9): cmk (Q03KI8; by sequence model)
- Streptococcus thermophilus (strain CNRZ 1066): cmk (Q5LZL6; by sequence model)
- Streptococcus uberis (strain ATCC BAA-854 / 0140J): cmk (B9DU39; by sequence model)
- Streptomyces avermitilis (strain ATCC 31267 / DSM 46492 / JCM 5070 / NBRC 14893 / NCIMB 12804 / NRRL 8165 / MA-4680): cmk (Q828Y9; by sequence model)
- Streptomyces coelicolor (strain ATCC BAA-471 / A3(2) / M145): cmk (Q9EWW6; by sequence model)
- Streptomyces griseus subsp. griseus (strain JCM 4626 / CBS 651.72 / NBRC 13350 / KCC S-0626 / ISP 5235): cmk (B1W221; by sequence model)
- Stutzerimonas stutzeri (strain A1501) (Pseudomonas stutzeri): cmk (A4VLZ2; by sequence model)
- Sulfolobus acidocaldarius (strain ATCC 33909 / DSM 639 / JCM 8929 / NBRC 15157 / NCIMB 11770): cmk (O05982)
- Sulfurisphaera tokodaii (strain DSM 16993 / JCM 10545 / NBRC 100140 / 7) (Sulfolobus tokodaii): cmk (Q975K7; by sequence model)
- Sus scrofa (Pig): CMPK1 (Q29561; by sequence model)
- Symbiobacterium thermophilum (strain DSM 24528 / JCM 14929 / IAM 14863 / T): cmk (Q67NU0; by sequence model)
- Synechococcus elongatus (strain ATCC 33912 / PCC 7942 / FACHB-805) (Anacystis nidulans R2): panC/cmk (Q31P38; by sequence model)
- Synechococcus sp. (strain ATCC 27144 / PCC 6301 / SAUG 1402/1) (Anacystis nidulans): panC/cmk (Q5N530; by sequence model)
- Synechococcus sp. (strain CC9311): panC/cmk (Q0ICW2; by sequence model)
- Synechococcus sp. (strain CC9605): panC/cmk (Q3AMJ0; by sequence model)
- Synechococcus sp. (strain CC9902): panC/cmk (Q3AUV1; by sequence model)
- Synechococcus sp. (strain JA-2-3B'a(2-13)) (Cyanobacteria bacterium Yellowstone B-Prime): panC/cmk (Q2JJ30; by sequence model)
- Synechococcus sp. (strain JA-3-3Ab) (Cyanobacteria bacterium Yellowstone A-Prime): panC/cmk (Q2JRH9; by sequence model)
- Synechococcus sp. (strain RCC307): panC/cmk (A5GVR3; by sequence model)
- Synechococcus sp. (strain WH7803): panC/cmk (A5GIY5; by sequence model)
- Synechocystis sp. (strain ATCC 27184 / PCC 6803 / Kazusa): panC/cmk (Q55074; by sequence model)
- Syntrophobacter fumaroxidans (strain DSM 10017 / MPOB): cmk (A0LK48; by sequence model)
- Syntrophotalea carbinolica (strain DSM 2380 / NBRC 103641 / GraBd1) (Pelobacter carbinolicus): cmk (Q3A3D2; by sequence model)
- Thermococcus kodakarensis (strain ATCC BAA-918 / JCM 12380 / KOD1) (Pyrococcus kodakaraensis (strain KOD1)): cmk (Q5JJE3; by sequence model)
- Thermococcus sibiricus (strain DSM 12597 / MM 739): cmk (C6A187; by sequence model)
- Thermodesulfovibrio yellowstonii (strain ATCC 51303 / DSM 11347 / YP87): cmk (B5YH69; by sequence model)
- Thermoplasma acidophilum (strain ATCC 25905 / DSM 1728 / JCM 9062 / NBRC 15155 / AMRC-C165): cmk (Q9HIT3)
- Thermoplasma volcanium (strain ATCC 51530 / DSM 4299 / JCM 9571 / NBRC 15438 / GSS1): cmk (Q97BV0; by sequence model)
- Thermosipho africanus (strain TCF52B): cmk (B7IE32; by sequence model)
- Thermosipho melanesiensis (strain DSM 12029 / CIP 104789 / BI429): cmk (A6LNG5; by sequence model)
- Thermosynechococcus vestitus (strain NIES-2133 / IAM M-273 / BP-1): panC/cmk (Q8DG73; by sequence model)
- Thermotoga maritima (strain ATCC 43589 / DSM 3109 / JCM 10099 / NBRC 100826 / MSB8): cmk (Q9X1F6; by sequence model)
- Thermotoga neapolitana (strain ATCC 49049 / DSM 4359 / NBRC 107923 / NS-E): cmk (B9K8E3; by sequence model)
- Thermotoga petrophila (strain ATCC BAA-488 / DSM 13995 / JCM 10881 / RKU-1): cmk (A5IME2; by sequence model)
- Thermotoga sp. (strain RQ2): cmk (B1LBI1; by sequence model)
- Thermus thermophilus (strain ATCC 27634 / DSM 579 / HB8): cmk (Q5SL35; by sequence model)
- Thermus thermophilus (strain ATCC BAA-163 / DSM 7039 / HB27): cmk (Q72LH0; by sequence model)
- Treponema pallidum (strain DSM 117211 / Nichols): cmk (O83362)
- Trichodesmium erythraeum (strain IMS101): panC/cmk (Q110U9; by sequence model)
- Trichormus variabilis (strain ATCC 29413 / PCC 7937) (Anabaena variabilis): panC/cmk (Q3MEJ8; by sequence model)
- Ureaplasma parvum serovar 3 (strain ATCC 27815 / 27 / NCTC 11736): cmk (B1AIY1; by sequence model)
- Ureaplasma parvum serovar 3 (strain ATCC 700970): cmk (Q9PQE9; by sequence model)
- Ureaplasma urealyticum serovar 10 (strain ATCC 33699 / Western): cmk (B5ZBF2; by sequence model)
- Vairimorpha ceranae (strain BRL01) (Microsporidian parasite) (Nosema ceranae): NCER_101209 (C4V9G9)
- Vibrio atlanticus (strain LGP32) (Vibrio splendidus (strain Mel32)): cmk (B7VH34; by sequence model)
- Vibrio campbellii (strain ATCC BAA-1116): cmk (A7MUP2; by sequence model)
- Vibrio cholerae serotype O1 (strain ATCC 39315 / El Tor Inaba N16961): cmk (Q9KQT2; by sequence model)
- Vibrio parahaemolyticus serotype O3:K6 (strain RIMD 2210633): cmk (Q87N44; by sequence model)
- Vibrio vulnificus (strain CMCP6): cmk (Q8D8J1; by sequence model)
- Vibrio vulnificus (strain YJ016): cmk (Q7MLX7; by sequence model)
- Xanthobacter versatilis: cmk (A7IEB7; by sequence model)
- Xanthomonas campestris pv. campestris (strain 8004): cmk (Q4UVD7; by sequence model)
- Xanthomonas campestris pv. campestris (strain ATCC 33913 / DSM 3586 / NCPPB 528 / LMG 568 / P 25): cmk (Q8P8P4; by sequence model)
- Xanthomonas campestris pv. campestris (strain B100): cmk (B0RSA3; by sequence model)
- Xanthomonas citri pv. citri (strain 306): cmk (Q8PK76; by sequence model)
- Xanthomonas euvesicatoria pv. vesicatoria (strain 85-10) (Xanthomonas campestris pv. vesicatoria): cmk (Q3BSN5; by sequence model)
- Xanthomonas oryzae pv. oryzae (strain KACC10331 / KXO85): cmk (Q5H0T8; by sequence model)
- Xanthomonas oryzae pv. oryzae (strain MAFF 311018): cmk (Q2P3S3; by sequence model)
- Xanthomonas oryzae pv. oryzae (strain PXO99A): cmk (B2SLH6; by sequence model)
- Xenopus laevis (African clawed frog): cmpk1 (Q7ZX23; by sequence model)
- Xenopus tropicalis (Western clawed frog) (Silurana tropicalis): cmpk1 (Q28H12; by sequence model)
- Xylella fastidiosa (strain 9a5c): cmk (Q9PAQ6; by sequence model)
- Xylella fastidiosa (strain M12): cmk (B0U3S8; by sequence model)
- Xylella fastidiosa (strain M23): cmk (B2I6X2; by sequence model)
- Xylella fastidiosa (strain Temecula1 / ATCC 700964): cmk (Q87BJ6; by sequence model)
- Yersinia enterocolitica serotype O:8 / biotype 1B (strain NCTC 13174 / 8081): cmk (A1JMI5; by sequence model)
- Yersinia pestis: cmk (Q8ZGB3; by sequence model)
- Yersinia pestis (strain Pestoides F): cmk (A4TN17; by sequence model)
- Yersinia pestis bv. Antiqua (strain Angola): cmk (A9R7I3; by sequence model)
- Yersinia pestis bv. Antiqua (strain Antiqua): cmk (Q1CA72; by sequence model)
- Yersinia pestis bv. Antiqua (strain Nepal516): cmk (Q1CGG6; by sequence model)
- Yersinia pseudotuberculosis serotype I (strain IP32953): cmk (Q66CI7; by sequence model)
- Yersinia pseudotuberculosis serotype IB (strain PB1/+): cmk (B2KA24; by sequence model)
- Yersinia pseudotuberculosis serotype O:1b (strain IP 31758): cmk (A7FJW8; by sequence model)
- Yersinia pseudotuberculosis serotype O:3 (strain YPIII): cmk (B1JRD8; by sequence model)

Literature: PMID:19181797, PMID:8576266, PMID:23416111, PMID:7836281, PMID:11827479, PMID:11912132, PMID:9126287

Enzyme classification: EC 2.7.4.14, UMP/CMP kinase; EC 2.7.4.25, (d)CMP kinase
Gene Ontology function: GO:0036431 dCMP kinase activity
Cross-references: EcoCyc RXN-7913; MetaCyc RXN-7913; KEGG R01665
Rhea entry RHEA:25094. (part 2 of 2)
